N-Acetylneuraminate and N-Acetylmannosamine Degradation

ModelSEED biochemistry holds 4 reactions in this class.

Broader classes: Amine and Polyamine Degradation; Sugar Degradation; Carboxylate Degradation; Carbohydrate Degradation; Degradation/Utilization/Assimilation

Pathways whose reactions all fall in this class (1):
- N-acetylneuraminate and N-acetylmannosamine degradation II (1 reactions)
Reactions placed directly in the class:
N-Acetyl-D-glucosamine 6-phosphate 2-epimerase (rxn01506): N-Acetyl-D-glucosamine 6-phosphate <=> N-Acetylmannosamine 6-phosphate. EC 5.1.3.9; dG'0 0.5 +/- 0.0 kcal/mol (openTECR)
ATP:N-acyl-D-mannosamine 6-phosphotransferase (rxn01951): ATP + N-Acetyl-D-mannosamine <=> ADP + H+ + N-Acetylmannosamine 6-phosphate. EC 2.7.1.60
NANK-RXN.c (rxn20272): ATP + N-acetyl-beta-D-mannosamine <=> ADP + H+ + N-Acetylmannosamine 6-phosphate. EC 2.7.1.60; dG'0 -1.9 +/- 0.8 kcal/mol (eQuilibrator)